Reaction: 1,4-Dichlorobenzene <=> Chlorobenzene
KEGG reaction R06850

Equation:
1,4-Dichlorobenzene <=> Chlorobenzene

Compounds:
- Chlorobenzene (C06990, C6H5Cl)
- 1,4-Dichlorobenzene (C07092, C6H4Cl2)

Substrate-product pairs:
- Chlorobenzene / 1,4-Dichlorobenzene (RC01637)

Pathways:
- Chlorocyclohexane and chlorobenzene degradation (map00361)
- Microbial metabolism in diverse environments (map01120)

Comment:
- unclear reaction
